2-Amino-3-carboxymuconate semialdehyde (cpd02692) in ModelSEED biochemistry

formula C7H6NO5, charge -1, mass 183.0; SMILES [NH3+]/C(C(=O)[O-])=C(/C=C\C=O)C(=O)[O-]; InChIKey KACPVQQHDVBVFC-OIFXTYEKSA-M

Synonyms: (2Z)-2-ammonio-3-[(1Z)-3-oxoprop-1-en-1-yl]but-2-enedioate; (2Z)-2-azaniumyl-3-[(1Z)-3-oxoprop-1-en-1-yl]but-2-enedioate; (2Z,4Z)-2-amino-3-carboxymuconate 6-semialdehyde; (E,E)-2-amino-3-(3-oxoprop-1-enyl)but-2-enedioate; 2-Amino-3-(3-oxoprop-1-en-1-yl)but-2-enedioate; 2-Amino-3-(3-oxoprop-1-enyl)-but-2-enedioate; 2-amino-3-(3-oxoprop-1-en-1-yl)-but-2-enedioate; 2-amino-3-carboxymuconate-6-semialdehyde

KEGG C04409; MetaCyc 2-AMINO-3-3-OXOPROP-2-ENYL-BUT-2-ENEDI; ChEBI 77612; BiGG cmusa

Formed in:
- O2 + 3-Hydroxyanthranilate => 2-Amino-3-carboxymuconate semialdehyde (rxn01927, EC 1.13.11.6)
Consumed in:
- 2-Amino-3-carboxymuconate semialdehyde => H2O + H+ + Quinolinate (rxn02989)
- H+ + 2-Amino-3-carboxymuconate semialdehyde => CO2 + 2-Aminomuconate semialdehyde (rxn03003, EC 4.1.1.45)